EC 2.7.1.42: riboflavin phosphotransferase

Class: Transferases (EC 2.-.-.-) > Transferring phosphorus-containing groups (EC 2.7.-.-) > Phosphotransferases with an alcohol group as acceptor (EC 2.7.1.-)
Reaction catalysed:
- riboflavin + alpha-D-glucose 1-phosphate = FMN + D-glucose
Rhea reactions: riboflavin + alpha-D-glucose 1-phosphate = FMN + D-glucose (RHEA:20409)
